Operon: Acetolactate Synthase III Inactivation (SMP0001896, PW001882)

Organism: Escherichia coli
Category: Signaling

Summary
The ilvIH operon of Escherichia coli encodes acetohydroxyacid synthase III. Leucine-responsive regulatory protein binds two sites that is upstream of ilvlH promoter (-260 and -190; -80 and -60). Then, RNA polymerase sigma 70 will bind to ilvlH promoter to facilitate the transcription of gene ilvI and ilvH, which generate two enzymes: acetolactate synthase isozyme 3 large subunit and acetolactate synthase isozyme 3 small subunit. Expression of this operon is repressed by the presence of Leucine, but not no other branched amino acids